Controlling Cancer Cell Death Types to Optimize Anti-Tumor Immunity
Controlling Cancer Cell Death Types to Optimize Anti-Tumor Immunity. Marie Oliver Metzig, et al. Biomedicines. 2022 May;10(5):974. PMC9138898, F1

Apoptosis signaling. Intrinsic pathway (blue shading): DNA damage is sensed by tumor suppressor p53. P53 controls the Bcl-2 protein family, which includes pro-apoptotic (e.g., Bid and Bax) and pro-survival (e.g., Bcl-2) factors that tightly regulate mitochondrial outer membrane permeabilization (MOMP). Activated Bax and Bak form pores in the outer mitochondrial membranes, which allow Smac/Diablo and cytochrome c to translocate from the intermembrane space into the cytosol. Cytochrome c binds Apaf-1 and caspase 9, which form the so-called “apoptosome” to activate effector caspases 3, 6, and 7. Smac/Diablo inhibits XIAP, which releases the block on the proteolytic activity of effector caspases. Extrinsic pathway (gray shading): Pro-apoptotic ligands such as TNF, FasL, or TRAIL engage death receptors on tumor cells, leading to the formation of death-inducing signaling complex (DISC) by recruiting FADD and the pro-forms of initiator caspases 8 and 10. Active initiator caspases may then activate effector caspases 3, 6, and 7, but this is limited in most cancer cells because of inhibitory factors such as cIAP, cFLIP, and XIAP. Caspase 8 may engage the intrinsic pathway via Bid truncation and MOMP. Released effector caspases may create a positive feedback and activate more caspase 8 in some cells. NFκB-responsive regulators (yellow boxes): The molecular network of apoptosis regulation includes NFκB target genes on several levels. Changes in NFκB activities therefore determine the abundances of pro-survival and pro-apoptosis regulators, and affect tumor cell fate decisions in response to death-ligands, chemotherapy, and radiation.

Candidate Homo sapiens genes, from OCR of the figure and alias matching: CASP8, BID, CASP3, BAX, CASP9, XIAP
Candidate Mus musculus genes, from OCR of the figure and alias matching: Casp8, Bid, Casp3, Bax, Casp9, Xiap
